# YwzG regulon

Organism: Streptococcus mutans UA159
Source: RegPrecise 3
Regulator type: Transcription factor
Regulation mode: repressor
Size: 3 genes in 1 operons
Method: comparative genomics reconstruction; positions are relative to the first gene's start codon

Regulated operons:
Operon ywzG-lp_3217-lp_3218
  Site: TATATAAAATATTTATATA at -33 (score 6.8)
  ywzG (SMU.1704): Predicted transcriptional regulator, PadR family
  lp_3217 (SMU.1705): Predicted integral membrane protein
  lp_3218 (SMU.1706): Conserved hypothetical protein

Biological process: Transport
Regulator family: PadR
Regulator locus tag: SMU.1704
Regulog: YwzG - Streptococcaceae
